# trmB-yggL

Organism: Escherichia coli K-12 MG1655
Source: RegulonDB 14.5
Location: 3101807-3102852, reverse strand
Promoter sequences: the transcription start is the capital letter

Genes in order:
1. trmB (b2960): tRNA m7G46 methyltransferase
2. yggL (b2959): putative ribosome assembly factor YggL

Transcription units:
- trmB, yggL. Weak evidence.
